# prokineticin-2
Type: peptide

Targets:
PKR1 [PROKR1] (agonist, full agonist; pIC50 8.2-8.4; human; PMID 12054613, 15772293)
PKR2 [PROKR2] (agonist, full agonist; pIC50 8.1-8.2; human; PMID 12054613, 15772293)